Organism: Homo sapiens
Category: Metabolite Pathway / Drug Action

Proteins:
Solute carrier organic anion transporter family member 1B1 (SLCO1B1, Q9Y6L6)

Compounds and other labels in the diagram:
Liver; Magnesium; Protein; Ribosome; Zinc (II) ion

Summary:
Daclatasvir is a direct-acting antiviral agent used to treat specific hepatitis C virus (HCV) infections in combination with other antiviral agents.Daclatasvir is a direct-acting antiviral agent that targets the nonstructural protein 5A (NS5A) and causes a decrease in serum HCV RNA levels. Hepatitis C virus lipoviroparticles enter target hepatocytes via receptor-mediated endocytosis. The lipoviroparticles attach to LDL-R and SR-B1, and then the virus binds to CD81 and subsequently claudin-1 and occludin, which mediate the late steps of viral entry. The virus is internalized by clathrin-dependent endocytosis. RNA is released from the mature Hepatitis C virion and translated at the rough endoplasmic reticulum into a single Genome polyprotein. The genome polyprotein is cleaved by host and viral proteases into 10 viral proteins. The nucleocapsid protein core and the two envelope proteins E1 and E2 form the N terminus of the polyprotein and are the structural components of HCV virions. The precursor also gives rise to the viroporin p7 and six non-structural (NS) proteins Daclatasvir is an inhibitor of the Hepatitis C Virus (HCV) Nonstructural protein 5A, which is required for viral RNA replication and assembly of HCV virions. The exact mechanism of this protein is unknown. Viral RNA replication complexes localize to lipid raft-containing, detergent-resistant membranes created by the viral protein NS4B. For full viral replication and maturation, replication complexes need to be in close proximity to lipid droplets, which requires the protein nonstructural protein 5A. Without the lipid droplet due to inhibition of nonstructural protein 5A, full viral RNA replication is unable to occur. Envelope glycoproteins are acquired through budding into the endoplasmic reticulum lumen. The immature, non-infective virions are released via the cellular golgi apparatus.

References:
PMID 21497514, PMID 23896281, PMID 24521299, PMID 23431163, PMID 24204123, PMID 26486762, PMID 29126136, PMID 10358072, PMID 10601278, PMID 10644574

Pathway: Daclatasvir Action Pathway (SMP0125943, PW127515)